Reaction: 1,2-Diacyl-sn-glycerol(16:1(9Z)/20:5(5Z,8Z,11Z,14Z,17Z)) (MNXM1091529) + Phosphatidylcholine(22:6(4Z,7Z,10Z,13Z,16Z,19Z)/20:4(5Z,8Z,11Z,14Z)) (MNXM1093820) = 1-22:6(4Z,7Z,10Z,13Z,16Z,19Z)-2-lysophosphatidylcholine (MNXM1091655) + Triacylglycerol (16:1(9Z)/20:5(5Z,8Z,11Z,14Z,17Z)/20:4(5Z,8Z,11Z,14Z)) (MNXM1094209)
Not balanced or not checked.
Compounds:
- 1,2-Diacyl-sn-glycerol(16:1(9Z)/20:5(5Z,8Z,11Z,14Z,17Z)) (MNXM1091529; biggM:12dgr1619Z205n3)
- Phosphatidylcholine(22:6(4Z,7Z,10Z,13Z,16Z,19Z)/20:4(5Z,8Z,11Z,14Z)) (MNXM1093820; biggM:pc226n3204n6)
- 1-22:6(4Z,7Z,10Z,13Z,16Z,19Z)-2-lysophosphatidylcholine (MNXM1091655; biggM:1agpc226)
- Triacylglycerol (16:1(9Z)/20:5(5Z,8Z,11Z,14Z,17Z)/20:4(5Z,8Z,11Z,14Z)) (MNXM1094209; biggM:tag1619Z205n3204n6)

The same reaction in each source database:
- BiGG: 1-22:6(4Z,7Z,10Z,13Z,16Z,19Z)-2-lysophosphatidylcholine + Triacylglycerol (16:1(9Z)/20:5(5Z,8Z,11Z,14Z,17Z)/20:4(5Z,8Z,11Z,14Z)) = 1,2-Diacyl-sn-glycerol(16:1(9Z)/20:5(5Z,8Z,11Z,14Z,17Z)) + Phosphatidylcholine(22:6(4Z,7Z,10Z,13Z,16Z,19Z)/20:4(5Z,8Z,11Z,14Z))

Names: Phospholipid: diacylglycerol acyltransferase (16:1(9Z)/20:5(5Z,8Z,11Z,14Z,17Z)/20:4(5Z,8Z,11Z,14Z))

Source identifiers: BiGG PLDAGAT_HDE_EPA_ARA_PC_8_c
MetaNetX MNXR161235
